Category: xk
Organism: Homo sapiens
Source: Almen2009, functional category of intercellular communication
Parent category: transporter

Members (8):
XK, XKR3, XKR4, XKR5, XKR6, XKR7, XKR8, XKR9